 BaeS-Phis250 (Signal transduction histidine-protein kinase BaeS, baeS, UniProt P30847)

Organism: Escherichia coli K-12
Modifications: Phosphate on baeS
EC: 2.7.13.3

Reactions it takes part in
BaeS + Adenosine triphosphate =>  BaeS-Phis250 + Adenosine diphosphate

Function
Signal transduction mechanisms. Member of the two-component regulatory system BaeS/BaeR. May activate BaeR by phosphorylation.